Reduced, Prostaglandin E2 concentration, hypothalamus leads to Reduced, Gonadotropin releasing hormone, hypothalamus
Key event relationship 690, AOP-Wiki
Upstream event: Reduced, Prostaglandin E2 concentration, hypothalamus
Downstream event: Reduced, Gonadotropin releasing hormone, hypothalamus

Part of:
- Cyclooxygenase inhibition leading to reproductive dysfunction via interference with meiotic prophase I /metaphase I transition (AOP 102)
- Cyclooxygenase inhibition leading to reproductive dysfunction via interference with spindle assembly checkpoint (AOP 103)